Osteoprotegerin and RANKL-RANK-OPG-TRAIL signalling axis in heart failure and other cardiovascular diseases
Osteoprotegerin and RANKL-RANK-OPG-TRAIL signalling axis in heart failure and other cardiovascular diseases. Mieczysław Dutka, et al. Heart Fail Rev. 2022;27(4):1395-1411. PMC9197867, F2

Mechanisms of action of OPG and TRAIL in endothelial cells. OPG exerts its biological effect on the endothelial cells in three ways. Firstly, it binds through a specific domain to its ligand RANKL, preventing it from binding to its receptor, RANK. Secondly, OPG acts directly on ECs via a heparin-binding domain that has the ability to bind to heparan sulphate proteoglycans present on the surface of cells, triggering cell-surface signalling. Thirdly, it attaches to its other ligand, TRAIL, preventing TRAIL from binding to its receptors, thereby weakening or abolishing its effects. The binding of RANK to its ligand RANKL results in the activation of a signalling cascade activating NF-kB and AP-1. Acting at the level of the cell nucleus, these molecules increase the expression of OPG and ICAM-1 and VCAM-1. OPG also activates NF-kB in ECs inducing the expression of ICAM-1 and VCAM-1 at the level of the cell nucleus, which leads to increased adhesion of leucocytes to the endothelial surface in the early stages of endothelial dysfunction. OPG greatly enhances the adherence of leucocytes to the surface of ECs through its heparin-binding domain. An important connection also exists between OPG and RAS. Activation of the AT1 receptors for Ang II causes, inter alia, an increase in the expression of VEGFS. VEGF-A and VEGF-B increase inflammation and remodelling in blood vessels by activating pro-inflammatory mechanisms and pathological angiogenesis, which are strengthened by OPG. Mutual stimulating interactions between OPG and RAS have also been confirmed. In ECs Ang II increases OPG expression and OPG increases the expression of the AT1 receptor for Ang II. TRAIL significantly increases the activity of eNOS and increases NO production in ECs. The augmented phosphorylation of eNOS and the increase in NO production in ECs under the influence of TRAIL occur through the activation of the PI3 kinase/Akt pathway. Additionally, TRAIL induces PGE2 production in ECs, mainly by increasing COX-1 activity. This effect of TRAIL is accomplished by increasing NO release. NO inhibits the activity of NF-kB and decreases the expression of ICAM-1, VCAM-1 and E-selectin in ECs and prevents increased adherence of leucocytes to the endothelial surface. Explanation of abbreviations in the main text

Candidate Homo sapiens genes, from OCR of the figure and alias matching: VEGFA, VEGFB, PI3, MT-CO1
